NELFB (cofactor of BRCA1)
Signalling relations curated in SPIKE. Organism: Homo sapiens.

Member of: NELF complex (complex)
Interacts with: NCK1 [PMID 17474147]; FYN [PMID 17474147]; MTTP [PMID 17474147]; DNAAF4 (Y2H) [PMID 14667819]; GRB2 [PMID 17474147]; ABL1 [PMID 17474147]; PLCG1 [PMID 17474147]; PIK3R1 [PMID 17474147]; NELFCD (IP) [PMID 17353931]; BRCA1 (IP) [PMID 11739404, 16713569]; SLK [PMID 17474147]; NELFE (Y2H) [PMID 14667819, 17145710]